Relations of Homo sapiens RNA5SP455 in Comparative Toxicogenomics Database, through Pathway Commons

RNA5SP455 is affected by Triton X-100 [PMID 25377654]; sodium dodecyl sulfate [PMID 25377654].